# Propatyl nitrate (USAN)
KEGG drug D05627
Also called: Propatylnitrate (INN); Etrynit (TN)

Properties:
* Formula: C6H11N3O9
* Exact mass: 269.0495
* Mol weight: 269.17

Efficacy:
* Vasodilator (coronary)

Class:
* Cardiovascular agent
* DG01657  Nitrovasodilator

Classification:
* Anatomical Therapeutic Chemical (ATC) classification > C CARDIOVASCULAR SYSTEM > C01 CARDIAC THERAPY > C01D VASODILATORS USED IN CARDIAC DISEASES > C01DA Organic nitrates > C01DA07 Propatylnitrate
* Drug groups > Cardiovascular agent > DG01657  Nitrovasodilator

Comment:
* Organic nitrate
* ATC code: C01DA07

Cross-references:
* CAS: 2921-92-8
* PubChem: 47207289
* LigandBox: D05627
* J-GLOBAL: J7.939A
